Ortholog: benzoylacetate-CoA ligase
KEGG ortholog K14747
Symbol: bal
EC: 6.2.1.-

Reactions catalysed:
* 3-Oxo-3-phenylpropanoate + CoA + ATP <=> Diphosphate + Benzoylacetyl-CoA + AMP (R05452)

Pathways:
* Ethylbenzene degradation (map00642)
* Microbial metabolism in diverse environments (map01120)
* Degradation of aromatic compounds (map01220)

Cross-references:
* GO: 0018856

References:
* Wohlbrand L et al. Anaerobic degradation of p-ethylphenol by "Aromatoleum aromaticum" strain EbN1: pathway, regulation, and involved proteins. J Bacteriol 190:5699-709 (2008) doi:10.1128/JB.00409-08
